A human signalling or metabolic network element (an asterisk marks a variant)

[Definition]
PtdSer(outer) -> (C1QA,C1QB,C1QC) -> MEGF10 -> GULP1 -> RAC1

[Steps]
1. PtdSer(outer) (Phosphatidylserine) activates (C1QA,C1QB,C1QC).
2. (C1QA,C1QB,C1QC) activates MEGF10.
3. MEGF10 activates GULP1.
4. GULP1 activates RAC1.

[Metabolites]
* Phosphatidylserine (C02737)

[Genes]
* C1QA; complement C1q A chain (GeneID 712)
* C1QB; complement C1q B chain (GeneID 713)
* C1QC; complement C1q C chain (GeneID 714)
* MEGF10; multiple EGF like domains 10 (GeneID 84466)
* GULP1; GULP PTB domain containing engulfment adaptor 1 (GeneID 51454)
* RAC1; Rac family small GTPase 1 (GeneID 5879)

This network is MEGF10-mediated recognition and engulfment.
KEGG network element N01763, Homo sapiens
Type: Reference

[Network maps]
* Efferocytosis (nt06535)

[Pathways]
* Efferocytosis (hsa04148)

[References]
* Park SY and Kim IS. Engulfment signals and the phagocytic machinery for apoptotic cell clearance. Exp Mol Med 49:e331 (2017) doi:10.1038/emm.2017.52
* Iram T et al. Megf10 Is a Receptor for C1Q That Mediates Clearance of Apoptotic Cells by Astrocytes. J Neurosci 36:5185-92 (2016) doi:10.1523/JNEUROSCI.3850-15.2016
* Hamon Y et al. Cooperation between engulfment receptors: the case of ABCA1 and MEGF10. PLoS One 1:e120 (2006) doi:10.1371/journal.pone.0000120
